A compound

Properties:
- Formula: C15H20O4
- Exact mass: 264.1362
- Mol weight: 264.32

Classification:
- Phytochemical compounds > Terpenoids > Sesquiterpenoids (C15) > Guaianolide

The compound described above: Geigerin
KEGG compound C09456

Cross-references:
- CAS: 436-45-3
- PubChem: 11647
- KNApSAcK: C00003289
- NIKKAJI: J11.389A
